Pathway figure: Reactome pathway knowledgebase 2022
Paper: The reactome pathway knowledgebase 2022. Marc Gillespie, et al. Nucleic Acids Res. 2022 Jan 7;50(D1):D687-D692. PMC8689983, F1

Caption: Drugs that potentially target SARS-CoV-2. (A) The pathway ‘Potential therapeutics for SARS’ (R-HSA-9679191, https://reactome.org/content/detail/R-HSA-9679191) is a systematic catalog of drug binding reactions; the binding of dexamethasone and other NR3C1 (glucocorticoid receptor) agonists to a complex including NR3C1 protein (R-HSA-9678925, https://reactome.org/content/detail/R-HSA-9678925), outlined in red is enlarged in (B), which also shows the full list of small-molecule NR3C1 agonists annotated in Reactome. The effect of this binding on the HSP90 chaperone complex (R-HSA-9690534, https://reactome.org/content/detail/R-HSA-9690534) is shown in (C).
